Organism: Desulfitobacterium hafniense (strain DSM 10664 / DCB-2)

Member: Phosphate acyltransferase, gene plsX (Dhaf_3821), UniProt B8FRS7, EC 2.3.1.274
  a fatty acyl-[ACP] + phosphate = an acyl phosphate + holo-[ACP] [RHEA:42292]
  Location: Cytoplasm
  Function: Catalyzes the reversible formation of acyl-phosphate (acyl-PO(4)) from acyl-[acyl-carrier-protein] (acyl-ACP). This enzyme utilizes acyl-ACP as fatty acyl donor, but not acyl-CoA.
  Evidence for the pathway: by sequence model

Pathway: phospholipid metabolism (lipid metabolism) in Desulfitobacterium hafniense (strain DSM 10664 / DCB-2).
